RLBP1: pathway-derived functional interactions
Reactome functional interaction network. Organism: Homo sapiens.

- RLBP1 is acted on by [catalysis] AWAT2, RDH10, RDH11, RDH5.